# Putative acyl-coenzyme A thioesterase 6 (gene ACOT6, UniProt Q3I5F7, HMDBP11550, locus 14q24.3); also called Acyl-CoA thioesterase 6

Organism: Homo sapiens
Type: enzyme
EC: 3.1.2.-
Location: Cytoplasm
General function: Involved in carboxylesterase activity
Domains: BAAT_C (PF08840)

## Associated metabolites
Docosanoyl-CoA

## References
PMID 15489334, PMID 16940157